MNXR194198: reaction in the MetaNetX namespace

Reaction: 3-(2,4-dioxopentyl)-3,6,8,9-tetrahydroxy-1-oxo-1,2,3,4-tetrahydroanthracene-2-carboxyl-[ACP] + O2 + NADPH = 3-(2,4-dioxopentyl)-2,3,6,8,9-pentahydroxy-1-oxo-1,2,3,4-tetrahydroanthracene-2-carboxyl-[ACP] + NADP(+) + H2O
Not balanced or not checked.
Compounds:
- 3-(2,4-dioxopentyl)-3,6,8,9-tetrahydroxy-1-oxo-1,2,3,4-tetrahydroanthracene-2-carboxyl-[ACP] (MNXM1134998; rheaG:16518)
- O2 (MNXM735438; chebi:15379), O2, charge 0, SMILES O=O
- NADPH (MNXM738702; chebi:57783), C21H26N7O17P3, charge -4, SMILES NC(=O)C1=CN([C@@H]2O[C@H](COP(=O)([O-])OP(=O)([O-])OC[C@H]3O[C@@H](N4C=NC5=C4N=CN=C5N)[C@H](OP(=O)([O-])[O-])[C@@H]3O)[C@@H](O)[C@H]2O)C=CC1
- 3-(2,4-dioxopentyl)-2,3,6,8,9-pentahydroxy-1-oxo-1,2,3,4-tetrahydroanthracene-2-carboxyl-[ACP] (MNXM1134999; rheaG:16520)
- NADP(+) (MNXM5; chebi:58349), C21H25N7O17P3, charge -3, SMILES NC(=O)C1=CC=C[N+]([C@@H]2O[C@H](COP(=O)([O-])OP(=O)([O-])OC[C@H]3O[C@@H](N4C=NC5=C4N=CN=C5N)[C@H](OP(=O)([O-])[O-])[C@@H]3O)[C@@H](O)[C@H]2O)=C1
- H2O (WATER; mnx:WATER), H2O, charge 0, SMILES [H]O[H]

The same reaction in each source database:
- Rhea 64092: 3-(2,4-dioxopentyl)-3,6,8,9-tetrahydroxy-1-oxo-1,2,3,4-tetrahydroanthracene-2-carboxyl-[ACP] + NADPH + O2 + H(+) = 3-(2,4-dioxopentyl)-2,3,6,8,9-pentahydroxy-1-oxo-1,2,3,4-tetrahydroanthracene-2-carboxyl-[ACP] + NADP(+) + H2O
